RHEA:16665: hepoxilin-epoxide hydrolase

Enzyme classification: EC 3.3.2.7, hepoxilin-epoxide hydrolase
Equation: (5Z,9E,14Z)-(8xi,11R,12S)-11,12-epoxy-8-hydroxyicosa-5,9,14-trienoate + H2O = (5Z,9E,14Z)-(8xi,11xi,12S)-8,11,12-trihydroxyicosa-5,9,14-trienoate
Left side:
- (5Z,9E,14Z)-(8xi,11R,12S)-11,12-epoxy-8-hydroxyicosa-5,9,14-trienoate [(5Z,9E,14Z)-(8ξ,11R,12S)-11,12-epoxy-8-hydroxyicosa-5,9,14-trienoate]: CHEBI:57449; formula C20H31O4, charge -1; SMILES CCCCC/C=C\C[C@@H]1O[C@@H]1/C=C/C(O)C/C=C\CCCC(=O)[O-]
- H2O [water]: CHEBI:15377; formula H2O, charge 0; SMILES O
Right side:
- (5Z,9E,14Z)-(8xi,11xi,12S)-8,11,12-trihydroxyicosa-5,9,14-trienoate [(5Z,9E,12S,14Z)-8,11,12-trihydroxyicosa-5,9,14-trienoate]: CHEBI:57448; formula C20H33O5, charge -1; SMILES CCCCC/C=C\C[C@@H](O)C(O)/C=C/C(O)C/C=C\CCCC(=O)[O-]
Reaction SMILES (left to right): CCCCC/C=C\C[C@@H]1O[C@@H]1/C=C/C(O)C/C=C\CCCC(=O)[O-].[H]O[H]>>CCCCC/C=C\C[C@@H](O)C(O)/C=C/C(O)C/C=C\CCCC(=O)[O-]
Status: approved, chemically balanced.
Gene Ontology function: GO:0047977 hepoxilin-epoxide hydrolase activity
Cross-references: MetaCyc HEPOXILIN-EPOXIDE-HYDROLASE-RXN; KEGG R04609
Specific form of: an epoxide + H2O = an ethanediol (RHEA:19037)

Literature: PMID:11154734, PMID:3348791, PMID:15748653, PMID:2722835
